UTP
KEGG compound C00075
Also called: Uridine 5'-triphosphate; Uridine triphosphate

[Properties]
Formula: C9H15N2O15P3
Exact mass: 483.9685
Mol weight: 484.14

[Reactions]
ATP + UDP <=> ADP + UTP (R00156, EC 2.7.4.6)
UTP + AMP <=> UDP + ADP (R00157, EC 2.7.4.10)
UTP + H2O <=> UDP + Orthophosphate (R00159, EC 3.6.1.39, 3.6.1.5)
UTP + D-Glucose 1-phosphate <=> Diphosphate + UDP-glucose (R00289, EC 2.7.7.64, 2.7.7.9)
UTP + N-Acetyl-alpha-D-glucosamine 1-phosphate <=> Diphosphate + UDP-N-acetyl-alpha-D-glucosamine (R00416, EC 2.7.7.23)
UTP + RNA <=> Diphosphate + RNA (R00443, EC 2.7.7.48, 2.7.7.52)
UTP + alpha-D-Galactose 1-phosphate <=> Diphosphate + UDP-alpha-D-galactose (R00502, EC 2.7.7.10, 2.7.7.64)
ATP + UTP + Ammonia <=> ADP + Orthophosphate + CTP (R00571, EC 6.3.4.2)
ATP + UTP + L-Glutamine + H2O <=> ADP + Orthophosphate + CTP + L-Glutamate (R00573, EC 6.3.4.2)
UTP + Pyruvate <=> UDP + Phosphoenolpyruvate (R00659, EC 2.7.1.40)
UTP + H2O <=> UMP + Diphosphate (R00662, EC 3.6.1.9, 3.6.1.-)
UTP + D-Fructose 6-phosphate <=> UDP + D-Fructose 1,6-bisphosphate (R00769, EC 2.7.1.11)
P1,P4-Bis(5'-uridyl) tetraphosphate + H2O <=> UTP + UMP (R00969, EC 3.6.1.17)
UTP + D-Glucuronate 1-phosphate <=> Diphosphate + UDP-glucuronate (R01381, EC 2.7.7.44, 2.7.7.64)
UTP + alpha-D-Xylose 1-phosphate <=> Diphosphate + UDP-D-xylose (R01471, EC 2.7.7.11, 2.7.7.64)
dUTP + Thioredoxin disulfide + H2O <=> UTP + Thioredoxin (R02023, EC 1.17.4.2)
UDP-D-galacturonate + Diphosphate <=> 1-Phospho-alpha-D-galacturonate + UTP (R02634, EC 2.7.7.-)
UTP + beta-L-Arabinose 1-phosphate <=> Diphosphate + UDP-L-arabinose (R03077, EC 2.7.7.64)
UTP + D-Tagatose 6-phosphate <=> UDP + D-Tagatose 1,6-bisphosphate (R03238, EC 2.7.1.11)
UTP + [Protein-PII] <=> Diphosphate + Uridylyl-[protein-PII] (R04733, EC 2.7.7.59)
UTP + alpha-D-Aldose 1-phosphate <=> Diphosphate + UDP-sugar (R08845, EC 2.7.7.64)
UTP + N-Acetyl-alpha-D-galactosamine 1-phosphate <=> Diphosphate + UDP-N-acetyl-D-galactosamine (R10183, EC 2.7.7.83)
N-Acetylmuramic acid alpha-1-phosphate + UTP <=> UDP-N-acetylmuramate + Diphosphate (R11025, EC 2.7.7.99)
UTP + Formate <=> dUTP + CO2 + H2O (R11635, EC 1.1.98.6)
UTP <=> 3',5'-Cyclic UMP + Diphosphate (R12998, EC 4.6.1.26)

[Pathways]
Pyrimidine metabolism (map00240)
Metabolic pathways (map01100)
Nucleotide metabolism (map01232)
Biosynthesis of cofactors (map01240)
Neuroactive ligand-receptor interaction (map04080)
Neuroactive ligand signaling (map04082)
Efferocytosis (map04148)

[Modules]
Pyrimidine ribonucleotide biosynthesis, UMP => UDP/UTP,CDP/CTP (M00052)

[Networks]
Efferocytosis (nt06535)

[Classification]
Compounds with biological roles > Nucleic acids > Nucleotides > Ribonucleotides

[Cross-references]
CAS: 63-39-8
PubChem: 3375
ChEBI: 15713
PDB-CCD: UTP[PDBj]
J-GLOBAL: J4.827E
